Automatic matches of the figure's words to Homo sapiens gene names (unchecked): CASP7, FADD, IL6, TNF, TAB2, TAB3, TAB1, TRAF2, TRAF5, TRADD, MMP9, LTA

Caption: TNF signaling pathway in the treatment of gout and hyperuricemia with plantain. Note: orange is the common target of gout and hyperuricemia, green is the target of gout, blue is the target of hyperuricemia, and yellow is the other signaling pathways that may be involved in this pathway.
Paper: Potential Molecular Mechanisms of Plantain in the Treatment of Gout and Hyperuricemia Based on Network Pharmacology. Pei Liu, et al. Evid Based Complement Alternat Med. 2020;2020:3023127. PMC7603577, F10
Pathway figure: TNF signaling pathway in the treatment of gout and hyperuricemia with plantain
